Aromatic Acid Breakdown in Escherichia coli DH1
Subsystem of iECDH1ME8569_1439, a genome-scale metabolic model of Escherichia coli DH1. It holds 12 reactions and 12 genes.
The model file names no subsystems; reactions are grouped by the subsystem or pathway that their identifiers have in BiGG, VMH, KEGG or MetaCyc, so a group may be only a fragment of its pathway.

1. Phenylacetyl CoA oxygenase/reductase (3PHACOAOR)
   Hydrogen + O2 + Phenylacetyl-CoA → 2 3 Dihydroxy 2 3 dihydrophenylacetyl CoA  (cytosol)
   Genes: (paaA and EcDH1_2256 and EcDH1_2255 and EcDH1_2254 and EcDH1_2253) or (paaA and EcDH1_2256 and EcDH1_2255 and EcDH1_2254)

2. Phenylacetic acid transport via outer membrane porin (PACt1)
   Phenylacetic acid [extracellular space] ⇌ Phenylacetic acid [periplasm]
   Genes: EcDH1_3366 or EcDH1_2714 or EcDH1_2269 or EcDH1_1443

3. 3 Nitrotyramine oxygen oxidoreductase deaminating  flavin containing   periplasm (3NTYROXDApp)
   3 Nitrotyramine + H2O + O2 → 4 Hydroxy 3 Nitro Phenylacetaldehyde + Hydrogen peroxide + Ammonium  (periplasm)
   Genes: EcDH1_2259

4. Phenylacetyl CoA thioesterase (34PHACTE)
   3 4 Dihydroxyphenylacetyl CoA + H2O → 3,4-Dihydroxyphenylacetaldehyde + CoA  (cytosol)
   Genes: EcDH1_2249

5. Aldehyde dehydrogenase  3 4 dihydroxyphenylacetaldehyde  NAD (34DHALDD), EC 1.2.1.5, 1.2.1.29, 1.2.1.3
   3,4-Dihydroxyphenylacetaldehyde + H2O + NAD+ → 3-4-Dihydroxyphenylacetate + 2 H+ + NADH  (cytosol)
   Genes: EcDH1_2260

6. Aldehyde dehydrogenase  4 hydroxyphenylacetaldehyde  NAD (4HALDD), EC 1.2.1.53
   4-Hydroxyphenylacetaldehyde + H2O + NAD+ → 4-Hydroxyphenylacetate + 2 H+ + NADH  (cytosol)
   Genes: EcDH1_2260

7. Phenylacetyl CoA thioesterase (35PHACTE)
   3 5 Dihydroxyphenylacetyl CoA + H2O → 3 5 Dihydroxyphenylacetic acid + CoA  (cytosol)
   Genes: EcDH1_2249

8. Phenylacetyl CoA thioesterase (PHACTE), EC 3.1.2.23, 3.1.2.-, 3.1.2.20
   H2O + Phenylacetyl-CoA → CoA + Phenylacetic acid  (cytosol)
   Genes: EcDH1_2249

9. Aldehyde dehydrogenase  4 hydroxy 3 nitrophenylacetaldehyde  NAD (4H3NALDD)
   4 Hydroxy 3 Nitro Phenylacetaldehyde + H2O + NAD+ → 4 Hydroxy 3 Nitro Phenylacetic acid + 2 H+ + NADH  (cytosol)
   Genes: EcDH1_2260

10. Phenylacetyl CoA thioesterase (4PHACTE), EC 3.1.2.20
   H2O + 4 Hydroxyphenylacetyl CoA → 4-Hydroxyphenylacetate + CoA  (cytosol)
   Genes: EcDH1_2249

11. Phenylacetyl CoA thioesterase (2PHACTE)
   2 Hydroxyphenylacetyl CoA + H2O → 2-Hydroxyphenylacetate + CoA  (cytosol)
   Genes: EcDH1_2249

12. Phenylacetyl CoA thioesterase (3PHACTE), EC 3.1.2.23, 3.1.2.20
   3 Hydroxyphenylacetyl CoA + H2O → 3 Hydroxyphenylacetic acid + CoA  (cytosol)
   Genes: EcDH1_2249